YopJ protease family
KEGG ortholog K08598
Symbol: yopJ

## Pathways
  NOD-like receptor signaling pathway (map04621)
  Plant-pathogen interaction (map04626)
  Salmonella infection (map05132)
  Yersinia infection (map05135)

## Networks
  Salmonella (nt06181)
  Yersinia (nt06183)
  WNT signaling (nt06505)
  TNF signaling (nt06516)
  TLR signaling (nt06517)
  Yersinia YopP/J to TLR2/4-NFKB signaling pathway (N00859)
  Yersinia YopP/J to TLR2/4-MAPK signaling pathway (N00862)
  Salmonella AvrA to TNF-NFKB signaling pathway (N01123)
  Salmonella AvrA to beta-catenin signaling pathway (N01124)
  Salmonella AvrA to TNF-JNK signaling pathway (N01125)

## Functional classification
  KEGG Orthology (KO) > Brite Hierarchies > Protein families: metabolism > Peptidases and inhibitors
  Peptidases and inhibitors > Cysteine peptidases > Family C55: YopJ protease family

## References
  Galyov EE et al. Characterization of the operon encoding the YpkA Ser/Thr protein kinase and the YopJ protein of Yersinia pseudotuberculosis. J Bacteriol 176:4543-8 (1994) PMID:8045884
  Palmer LE et al. YopJ of Yersinia pseudotuberculosis is required for the inhibition of macrophage TNF-alpha production and downregulation of the MAP kinases p38 and JNK. Mol Microbiol 27:953-65 (1998) PMID:9535085
